OR4C16 (olfactory receptor, family 4, subfamily C, member 16)
Signalling relations curated in SPIKE. Organism: Homo sapiens.

- Member of: Olfactory receptors-F4 (family)